Class: enzyme

Ligands:
- Endogenous: geranyl diphosphate (inhibitor, feedback inhibition; pIC50 4.2-5.3; rat; PMID 16626865, 16524256)
- 2,2-difluoromevalonate 5-diphosphate (inhibitor, competitive; pIC50 5.1; rat; PMID 17888661)
- 2-fluoromevalonate 5-diphosphate (inhibitor, irreversible inhibition, selective; pKi 5.5; rat; PMID 16626865)
- 6-fluoromevalonate 5-diphosphate (inhibitor, competitive; pKi 7.2; human; PMID 18823933)
- 6-fluoromevalonate pyrophosphate (inhibitor, competitive; pKi 7.4; human)
- P'-geranyl 2-fluoromevalonate 5-diphosphate (inhibitor, competitive; pIC50 5.3; rat; PMID 17888661)
- P'-geranyl 2-fluoromevalonate 5-diphosphate (inhibitor, competitive; pKi 5.4; human; PMID 18823933)
- P'-geranyl 3,5,7-trihydroxy-3-methylheptanate 7-diphosphate (inhibitor, competitive; pIC50 5.6; rat; PMID 16524256)
- P'-geranyl 3,5,8-trihydroxy-3-methyloctanate 8-diphosphate (inhibitor, competitive; pIC50 5.7; rat; PMID 16524256)
- P'-geranyl 3,5,9-trihydroxy-3-methylnonanate 9-diphosphate (inhibitor, competitive; pKi 5.2; rat; PMID 16524256)
- analog 3 [Vlattas et al., 1996] (inhibitor, competitive; pKi 6.1; human)
- compound 18 [PMID: 17888661] (inhibitor, competitive; pIC50 4.1; rat; PMID 17888661)
- compound 19 [PMID: 17888661] (inhibitor, competitive; pIC50 3.9; rat; PMID 17888661)
- diphosphoglycolyl proline (inhibitor, competitive; pKi 8.6; human; PMID 18823933)

Target: diphosphomevalonate decarboxylase
Family: Lanosterol biosynthesis pathway
Genes: human MVD; mouse Mvd; rat Mvd